Organism: Ammi majus (Bishop's weed)

Member: 5-OH-xanthotoxin synthase, gene CYP71AZ1, UniProt D2CGS0, EC 1.14.14.-
  xanthotoxin + reduced [NADPH--hemoprotein reductase] + O2 => 5-hydroxyxanthotoxin + oxidized [NADPH--hemoprotein reductase] + H2O + 2 H(+) [RHEA:58064] PMID:29971079
  Cofactors: heme
  Location: Microsome membrane; Single-pass membrane protein
  Evidence for the pathway: experimental (PMID:29971079)

Pathway: Secondary metabolite biosynthesis in Ammi majus (Bishop's weed).
